MNXR102658: Phytofluene dehydrogenase(2)

Reaction: All-trans-Phytofluene + NADP(+) = Zeta-Carotene + NADPH
Not balanced or not checked.

The same reaction in each source database:
- BiGG PHYTFDH2 (Phytofluene dehydrogenase(2)): H+ + Nicotinamide adenine dinucleotide phosphate - reduced + Zeta-Carotene = Nicotinamide adenine dinucleotide phosphate + All-trans-Phytofluene
